ZDB-PUB-180622-30 lrp4 Drer in nerve regeneration
GO-CAM causal activity model. Organism: Danio rerio.

Steps, upstream to downstream:
1. activity of lrp4 [PMID 29921864]
   is causally upstream of or within step 2 (axon regeneration) [PMID 29921864]

2. axon regeneration
   occurs in: motor neuron [PMID 29921864]

Gene products: lrp4